Organism: Escherichia coli K-12
EC: 4.1.2.20

Reactions catalysed:
5-dehydro-4-deoxy-D-glucarate(2−) => Pyruvic acid + Tartronate semialdehyde

Function:
Involved in carbon-carbon lyase activity. Catalyzes the reversible retro-aldol cleavage of both 5- keto-4-deoxy-D-glucarate and 2-keto-3-deoxy-D-glucarate to pyruvate and tartronic semialdehyde.

Enzyme or complex: alpha-dehydro-beta-deoxy-D-glucarate aldolase (5-keto-4-deoxy-D-glucarate aldolase, garL, UniProt P23522)